Reaction: L-lysine (MNXM1364268) + L-valine (MNXM199) + L-tyrosine (MNXM76) = Valyl-Lysyl-Tyrosine (MNXM744976) + 2 H2O (WATER)
Mass and charge balanced.
Compounds:
- L-lysine (MNXM1364268; chebi:32551), C6H15N2O2, charge 1, SMILES [NH3+]CCCC[C@H]([NH3+])C(=O)[O-]
- L-valine (MNXM199; chebi:57762), C5H11NO2, charge 0, SMILES CC(C)[C@H]([NH3+])C(=O)[O-]
- L-tyrosine (MNXM76; chebi:58315), C9H11NO3, charge 0, SMILES [NH3+][C@@H](CC1=CC=C(O)C=C1)C(=O)[O-]
- Valyl-Lysyl-Tyrosine (MNXM744976; biggM:vallystyr), C20H33N4O5, charge 1, SMILES CC(C)[C@@H](N)C(=O)N[C@@H](CCCC[NH3+])C(=O)N[C@H](CC1=CC=C(O)C=C1)C(=O)O
- H2O (WATER; mnx:WATER), H2O, charge 0, SMILES [H]O[H]

The same reaction in each source database:
- BiGG: L-Lysine + L-Tyrosine + L-Valine = 2 H2O H2O + Valyl-Lysyl-Tyrosine

Names: Metabolism (Formation/Degradation) of ValLystyr

Source identifiers: BiGG VALLYSTYRr
MetaNetX MNXR163247
